Organism: Plasmodium falciparum 3D7
Source: Malaria Parasite Metabolic Pathways (MPMP)

Proteins in the map:
- PF3D7_1227200: potassium channel K1
- PF3D7_1465500: potassium channel K2
- PF3D7_1132800: aquaglyceroporin
- PF3D7_1107900
- PF3D7_1427600: CorA-like Mg2+ transporter protein, putative, MIT3
- PF3D7_1120300: CorA-like Mg2+ transporter protein, putative, MIT1
- PF3D7_1304200: CorA-like Mg2+ transporter protein, putative, MIT2
- PF3D7_1421900: copper transporter, putative, CTR2
- PF3D7_1439000: copper transporter, CTR1
- PF3D7_1432100: voltage-dependent anion-selective channel protein, putative
- PF3D7_1203400: major facilitator superfamily domain-containing protein, MFS4
- PF3D7_0916000: major facilitator superfamily domain-containing protein, MFS2
- PF3D7_0312500: apicomplexan amino acid transporter apiat10
- PF3D7_0516500: major facilitator superfamily domain-containing protein, putative, MFS1
- PF3D7_0614300: major facilitator superfamily-related transporter, MFR1
- PF3D7_1440800: major facilitator superfamily domain-containing protein, MFS6
- PF3D7_1428200: major facilitator superfamily domain-containing protein, putative, MFS5
- PF3D7_1117000: mfs domain-containing protein p115, putative
- PF3D7_0204700: Sugar transporter
- PF3D7_0919500: major facilitator superfamily domain-containing protein, MFS3
- PF3D7_0206200: pantothenate transporter, PAT
- PF3D7_1104800: metabolite/drug transporter, putative
- PF3D7_0210300: monocarboxylate transporter, putative
- PF3D7_0926400: monocarboxylate transporter, putative
- PF3D7_1036800: acetyl-CoA transporter, putative, ACT
- PF3D7_0529200
- PF3D7_0828600: folate transporter 1 FT1
- PF3D7_1116500: folate transporter 2 FT2
- PF3D7_0104700: apicomplexan amino acid transporter apiat9, putative
- PF3D7_0104800: apicomplexan amino acid transporter apiat8, putative
- PF3D7_0914700: apicomplexan amino acid transporter apiat2, putative
- PF3D7_1129900: apicomplexan amino acid transporter apiat4
- PF3D7_0715900: zinc transporter, putative
- PF3D7_0609100
- PF3D7_1022300: ZIP domain-containing protein, putative, ZIPCO
- PF3D7_0107500: Niemann-Pick type c1-related protein
- PF3D7_0716900: drug/metabolite transporter dmt2
- PF3D7_0715800: drug/metabolite transporter dmt1, putative, DMT1
- PF3D7_0709000: chloroquine resistance transporter
- PF3D7_0508300
- PF3D7_0530200: phosphoenolpyruvate/phosphate translocator, PPT
- PF3D7_1218400: triose or hexose phosphate/phosphate translocator, putative
- PF3D7_0212000
- PF3D7_0505300: UDP-n-acetylglucosamine transporter, putative
- PF3D7_1113300: UDP-galactose transporter, putative, UGT
- PF3D7_0629500: amino acid transporter aat1
- PF3D7_1208400: amino acid transporter, putative
- PF3D7_1231400: membrane protein icm1
- PF3D7_0603500: cation/H+ antiporter CAX
- PF3D7_1340900: sodium-dependent phosphate transporter, PiT
- PF3D7_1250200
- PF3D7_0209600
- PF3D7_0515500: gametogenesis essential protein 1, putative, gep1
- PF3D7_1132500: amino acid transporter, putative
- PF3D7_0714100
- PF3D7_1004800
- PF3D7_1037300: ADP, ATP carrier protein 1, aac1
- PF3D7_0908800: mitochondrial carrier protein, putative
- PF3D7_1241600: S-adenosylmethionine mitochondrial carrier protein, SAMC
- PF3D7_1368700: mitochondrial carrier protein, putative
- PF3D7_0905200: mitochondrial carrier protein, putative
- PF3D7_0407500
- PF3D7_0823900: dicarboxylate/tricarboxylate carrier, DTC
- PF3D7_1202200: mitochondrial phosphate carrier protein, MPC
- PF3D7_0811100: mitochondrial carrier protein, putative
- PF3D7_0108800
- PF3D7_1223800: citrate/oxoglutarate carrier protein, putative
- PF3D7_0108400
- PF3D7_1303500
- PF3D7_0316600
- PF3D7_1471200: inorganic anion exchanger, inorganic anion antiporter, SulP
- PF3D7_0523800: divalent metal transporter, putative
- PF3D7_0103200
- PF3D7_0824400: nucleoside transporter 2, NT2
- PF3D7_1347200: nucleoside transporter 1, NT1
- PF3D7_1469400: nucleoside transporter 3, putative, NT3
- PF3D7_0212800: multidrug efflux pump, putative, MATE
- PF3D7_1223700: vacuolar iron transporter. VIT
- PF3D7_0417300
- PF3D7_1340800
- PF3D7_1470400: mitochondrial pyruvate carrier protein 2, putative, MPC2
- PF3D7_0216600
- PF3D7_0319700
- PF3D7_0810200: ABC1 family, putative, ABCK1
- PF3D7_0813700: ABC transporter F family member 1, putative, ABCF1
- PF3D7_0302600: ABC transporter B family member 4, putative, ABCB4
- PF3D7_1145500
- PF3D7_1209900: ABC transporter B family member 7, putative, ABCB7
- PF3D7_0523000
- PF3D7_1339900: ABC transporter B family member 5, putative, ABCB5
- PF3D7_1352100: ABC transporter B family member 6, putative, ABCB6
- PF3D7_1447900: multidrug resistance protein 2, MDR2
- PF3D7_0112200
- PF3D7_1229100: multidrug resistance-associated protein 2, MRP2
- PF3D7_1426500: ABC transporter G family member 2
- PF3D7_1311900: V-type proton ATPase catalytic subunit A
- PF3D7_0806800: v-type proton atpase subunit a, putative
- PF3D7_0406100: V-type proton ATPase subunit B
- PF3D7_0106100
- PF3D7_1341900: V-type proton ATPase subunit D, putative
- PF3D7_0934500: V-type proton ATPase subunit E, putative
- PF3D7_1140100: V-type proton ATPase subunit F, putative
- PF3D7_1323200: V-type proton ATPase subunit G, putative
- PF3D7_1464700: ATP synthase (C/AC39) subunit, putative
- PF3D7_1306600: V-type proton ATPase subunit H, putative
- PF3D7_0519200: V-type proton ATPase 16 kDa proteolipid subunit
- PF3D7_1354400
- PF3D7_0217100: ATP synthase subunit alpha, mitochondrial
- PF3D7_1235700: ATP synthase subunit beta, mitochondrial
- PF3D7_1147700: ATP synthase subunit delta, mitochondrial, putative
- PF3D7_1310000: ATP synthase subunit o, mitochondrial, putative
- PF3D7_1311300: ATP synthase subunit gamma, mitochondrial
- PF3D7_0715500: ATP synthase subunit epsilon, mitochondrial, putative
- PF3D7_0705900: ATP synthase subunit C, putative
- PF3D7_0415000: ATPase get3, putative, Get3
- PF3D7_0106300: calcium-transporting ATPase, ATP6
- PF3D7_1211900: non-SERCA-type Ca2+ -transporting P-ATPase, ATP4
- PF3D7_1348800
- PF3D7_0904900: copper-transporting ATPase
- PF3D7_0504000: cation transporting P-ATPase, ATPase3
- PF3D7_0516100
- PF3D7_0727800: cation transporting ATPase, putative
- PF3D7_0319000: p4-type atpase atp7, putative
- PF3D7_1219600: phospholipid-transporting ATPase 2
- PF3D7_1223400: phospholipid-transporting ATPase, putative
- PF3D7_1468600
- PF3D7_1235200: V-type K+-independent H+-translocating inorganic pyrophosphatase, VP2
- PF3D7_1456800: V-type H(+)-translocating pyrophosphatase, putative, VP1
- PF3D7_0216800: tmem121 domain-containing protein, putative
- PF3D7_0924500: conserved Plasmodium membrane protein, unknown function
- PF3D7_1332100: conserved Plasmodium membrane protein, unknown function
- PF3D7_0305300: transporter, putative
- PF3D7_0315700: conserved Plasmodium membrane protein, unknown function
- PF3D7_0530500: conserved Plasmodium membrane protein, unknown function
- PF3D7_1135300: conserved Plasmodium membrane protein, unknown function

The pathway described above is: Genes coding for transport proteins

Category: Physiology > The parasite cell membrane
